Curated lipid reactions of one Homo sapiens enzyme (SwissLipids):

- 1 1-hexadecanoyl-2-(4Z,7Z,10Z,13Z,16Z,19Z-docosahexaenoyl)-sn-glycerol + 1 CDP-choline => 1 CMP(2-) + 1 1-hexadecanoyl-2-(4Z,7Z,10Z,13Z,16Z,19Z-docosahexaenoyl)-sn-glycero-3-phosphocholine + 1 H+ [RHEA:54333]
- 1 CDP-choline + 1 1-hexadecanoyl-2-(9Z-octadecenoyl)-sn-glycerol => 1 H+ + 1 CMP(2-) + 1 1-hexadecanoyl-2-(9Z-octadecenoyl)-sn-glycero-3-phosphocholine [RHEA:54245]
- 1 CDP-choline + 1 1-octadecanoyl-2-(5Z,8Z,11Z,14Z-eicosatetraenoyl)-sn-glycerol => 1 1-octadecanoyl-2-(5Z,8Z,11Z,14Z-eicosatetraenoyl)-sn-glycero-3-phosphocholine + 1 CMP(2-) + 1 H+ [RHEA:54345]

Name of this entry: CHPT1 (Cholinephosphotransferase 1, Q8WUD6, 1), Homo sapiens.